Reaction catalysed:
- (3R)-1,4-thiomorpholine-3-carboxylate + NADP(+) = 3,4-dehydrothiomorpholine-3-carboxylate + NADPH + 2 H(+)
- (3R)-1,4-thiomorpholine-3-carboxylate + NAD(+) = 3,4-dehydrothiomorpholine-3-carboxylate + NADH + 2 H(+)
Rhea reactions: (3R)-1,4-thiomorpholine-3-carboxylate + NADP(+) = 3,4-dehydrothiomorpholine-3-carboxylate + NADPH + 2 H(+) (RHEA:12500); (3R)-1,4-thiomorpholine-3-carboxylate + NAD(+) = 3,4-dehydrothiomorpholine-3-carboxylate + NADH + 2 H(+) (RHEA:12504)

Swiss-Prot proteins (5 in 5 organisms):
- Bos taurus (Bovine): CRYM (Q2KHX6)
- Homo sapiens (Human): CRYM (Q14894)
- Macropus fuliginosus (Western gray kangaroo) (Kangurus fuliginosus): CRYM (Q28488)
- Mus musculus (Mouse): Crym (O54983)
- Rattus norvegicus (Rat): Crym (Q9QYU4)

This is EC 1.5.1.25, thiomorpholine-carboxylate dehydrogenase.
Other names: ketimine reductase
Class: Oxidoreductases (EC 1.-.-.-) > Acting on the CH-NH group of donors (EC 1.5.-.-) > With NAD(+) or NADP(+) as acceptor (EC 1.5.1.-)
Comments:
- The product is the cyclic imine of the 2-oxoacid corresponding to S-(2-aminoethyl)cysteine.
- In the reverse direction, a number of other cyclic unsaturated compounds can act as substrates, more slowly.
